Pathway: heme O biosynthesis
Organism: Yersinia pestis

Class: Porphyrin-containing compound metabolism

Sub-pathway: heme O from protoheme
Step 1 of 1: Protoheme IX farnesyltransferase, gene cyoE (YPO3168), UniProt Q0WCB5, EC 2.5.1.141
  heme b + (2E,6E)-farnesyl diphosphate + H2O = Fe(II)-heme o + diphosphate [RHEA:28070]
  Location: Cell inner membrane; Multi-pass membrane protein
  Evidence for the pathway: by sequence model
